Organism: Homo sapiens

Regulation collected from pathway and interaction resources:
1. ATM (Serine-protein kinase ATM) acts on [this gene product] [SPIKE; PMID 17525332]
2. Signalling regulators without a cited paper, each activates [this gene product]: AAAS, CCNT1, CCNT2, CDK7, CDK9, CLK2, NUP153, NUP155, NUP188, NUP205, NUP210, NUP214, NUP35, NUP42, NUP43, NUP50, NUP85, NUP88, NUP93, NUP98, POM121, RAE1, RANBP2, SEH1L, STK16, STK17A, TPR [Wang]; RPS6KB1 [PhosphoNetworks, Wang]
3. Binding partners, no direction known: EIF4G1 [HPRD, SPIKE; PMID 15361857, 17145710]; HNRNPF [HINT, HPRD, SPIKE; PMID 32960270, 9111328, 16713569]; HNRNPH1 [HINT, HPRD; PMID 32960270, 9111328]; KPNB1 [DIP, HINT; PMID 19668212, 32960270]; NCBP1 [BioGRID, DIP, HINT, HPRD, IntAct, Lit-BM-17, SPIKE, Wang; PMID 11545740, 12434151, 7478990, 19668212, 23665581, 12374755, 12454499, 15361857, 26382858, 26496610, 29101316, 29654059, 29997244, 31467278, 32960270, 33243851, 37398436, 38175753, 9933612, 22365833, 32814053, 17190602, 16189514]

Intercellular roles and location: intracellular

Target: NCBP2
Identifier: P52298
Protein name: Nuclear cap-binding protein subunit 2